Causal activity model. Organism: Mus musculus.

1. activity of Bcas2 [mutant phenotype: PMID 34972250]
   occurs in: oocyte [PMID 34972250]
   is causally upstream of or within protein catabolic process [mutant phenotype: PMID 34972250]
2. activity of Bcas2 [mutant phenotype: PMID 34972250]
   is causally upstream of or within oocyte development [mutant phenotype: PMID 34972250]
3. activity of Bcas2 [mutant phenotype: PMID 34972250]
   is causally upstream of or within oogenesis [mutant phenotype: PMID 34972250]
4. activity of Bcas2 [mutant phenotype: PMID 34972250]
   is causally upstream of or within ovarian follicle development [mutant phenotype: PMID 34972250]
5. activity of Bcas2 [mutant phenotype: PMID 34972250]
   is causally upstream of or within alternative mRNA splicing, via spliceosome [mutant phenotype: PMID 34972250]
6. activity of Bcas2 [mutant phenotype: PMID 34972250]
   is causally upstream of or within spindle assembly [mutant phenotype: PMID 34972250]
7. activity of Bcas2 (part of Prp19 complex) [mutant phenotype: PMID 34972250]
   is causally upstream of or within protein catabolic process [mutant phenotype: PMID 34972250]

Gene products: Bcas2

Model: Bcas2 mouse PMID:34972250